Reaction: 1,2-dichloroethane halidohydrolase
KEGG reaction R05284

## Equation
1,2-Dichloroethane + H2O <=> 2-Chloroethanol + Hydrochloric acid

## Compounds
H2O (C00001, H2O)
Hydrochloric acid (C01327, HCl)
1,2-Dichloroethane (C06752, C2H4Cl2)
2-Chloroethanol (C06753, C2H5ClO)

## Substrate-product pairs
1,2-Dichloroethane / 2-Chloroethanol (RC01317)

## Pathways
Chloroalkane and chloroalkene degradation (map00625)
Metabolic pathways (map01100)
Microbial metabolism in diverse environments (map01120)

## Enzymes
haloalkane dehalogenase (EC 3.8.1.5)

## Orthologs
haloalkane dehalogenase (dhaA, K01563)

## Cross-references
RHEA: 25188
